Organisms with evidence: Arabidopsis thaliana
Source: PlantCyc 17.0

Reactions in order:
1. L-lysine + 2-oxoglutarate <=> 6-amino-2-oxohexanoate + L-glutamate (EC 2.6.1)
   enzyme: lysine aminotransferase [Arabidopsis thaliana], encoded by ALD1 (AT2G13810.1); evidence: PMID 14729919, 23385743, 27758894. Note: The ALD1 gene (AGD2-Like Defence response protein 1) encodes an aminotransferase that has been shown to be required for systemic acquired resistance (SAR) as well as local defense. Loss of function of ALD1 results in increased susceptibility to both virulent and avirulent pathogens and SAR deficiency. Expression of ALD1 is induced by bacterial pathogen infection and senescence [PMID 14729919, 15447647]. The enzyme was initially identified as a homolog of EC 2.6.1.83, LL-diaminopimelate aminotransferase (DAP). However, it was shown that its activity is distinct from that enzyme. The gene was cloned with a His6 tag without potential organelle targeting signals and overexpressed in Escherichia coli, and the recombinant protein was purified to near homogeneity. In vitro assays with the purified protein showed that it was a PLP-dependent amniotransferase whose preferable substrate is L-lysine, producing 6-amino-2-oxohexanoate. The enzyme preferred pyruvate to 2-oxoglutarate as the amino group acceptor. The structure of the enzyme was reported at a resolution of 2.3 Å, revealing different substrate interactions between ALD1 and DAP. A later study has determined that heterologous expression of ALD1 in Escherichia coli resulted in production of 1-piperideine-2-carboxylate, which is formed from 6-amino-2-oxohexanoate in a spontaneous reaction. The recombinant enzyme was purified, and production of 1-piperideine-2-carboxylate was confirmed in vitro. In the presence of the SARD4 gene, the latter was converted into L-pipecolate.
2. 6-amino-2-oxohexanoate <=> H+ + 1-piperideine-2-carboxylate + H2O (spontaneous)
3. 1-piperideine-2-carboxylate + NAD(P)H + 2 H+ => L-pipecolate + NAD(P)+ (EC 1.5.1.1)
   enzyme: 1-piperideine-2-carboxylate reductase [Arabidopsis thaliana], encoded by SARD4 (AT5G52810); evidence: PMID 21900483, 27758894, 23221596. Note: Systemic acquired resistance (SAR) is an immune response induced in the distal parts of plants following defense activation in local tissue. A genetic screen for SAR deficient mutants has identified two sard4 (SAR DEFICIENT4) alleles, which were named sard4-1 and sard4-2. The mutations were eventually traced to the AT5G52810 locus, which was named SARD4. Analysis of a SRAD4 mutant (sard4-5) has shown that it accumulated 1-piperideine-2-carboxylate. In addition, L-pipecolate, known to be a critical regulator of inducible plant immunity, was absent from SARD4 mutants. When the ALD1 gene was expressed alone in Escherichia coli, the bacteria accumulated 1-piperideine-2-carboxylate. However, when SARD4 was introduced in parallel, the host accumulated L-pipecolate instead, suggesting that SARD4 is a 1-piperideine-2-carboxylate reductase. To assay the activity of SARD4, the protein was heterologously expressed in Escherichia coli and purified to homogeneity. When incubated with 1-piperideine-2-carboxylate in the presence of NADPH, the enzyme completely converted the substrate into L-pipecolate.
4. L-pipecolate + dioxygen + NADH => N-hydroxy-L-pipecolate + H2O + NAD+ (EC 1.14.13)
   no enzyme is linked to this step in the database

Genes (2): ALD1, SARD4

This is the pathway N-hydroxy-L-pipecolate biosynthesis

Identifier: PWY-7861
Pathway class: Secondary Metabolite Biosynthesis
Expected taxonomic range: Viridiplantae
References: PMID 27758894, 23221596, 14729919

Summary:
Systemic acquired resistance (SAR) is an immune response induced in the distal parts of plants following defense activation in local tissue. Following local infection, mobile signals (that are still unidentified) are generated and transported to other parts of the plant, leading to activation of long-lasting protection against a broad spectrum of microbial pathogens. Salicylic acid is required for both SAR and local defense responses, but is unlikely to function as the mobile signal. L-pipecolate is known to be a critical regulator of inducible plant immunity, but is also unlikely to be the mobile signal [PMID 23221596]. Among the genes that have been found to play important roles in plant defense responses are ALD1, SARD4, and FMO1. While it has been konwn for some time that ALD1 encodes an aminotransferase that acts on L-lysine [PMID 14729919], it was shown only in 2016 that its product, 6-amino-2-oxohexanoate, is converted to 1-piperideine-2-carboxylate, which serves as the substrate for the product of the SARD4 gene, producing L-pipecolate [PMID 27758894]. FMO1 encodes a monooxygenase that is required for both local resistance and systemic acquired resistance (SAR) [PMID 16531493, 16856982, 16778014], but the mechanism by which it regulates plant immunity is still unknown. However, it is likely that FMO1 is involved in the synthesis of a defense signal molecule that is derived from L-pipecolate [PMID 27758894].
